MNXR157587: Galactolipid galactosyltransferase(20:5(5Z,8Z,11Z,14Z,17Z)/16:2(9Z,12Z))

Reaction: 1,2-Diacyl-sn-glycerol(20:5(5Z,8Z,11Z,14Z,17Z)/16:1(9Z)) (MNXM1091564) + Digalactosyl-diacylglycerol(20:5(5Z,8Z,11Z,14Z,17Z)/16:2(9Z,12Z)) (MNXM1092846) = 1,2-Diacyl-3-O-galactosyl-sn-glycerol(20:5(5Z,8Z,11Z,14Z,17Z)/16:1(9Z)) (MNXM1093378) + 1,2-Diacyl-3-O-galactosyl-sn-glycerol(20:5(5Z,8Z,11Z,14Z,17Z)/16:2(9Z,12Z)) (MNXM1093379)
Not balanced or not checked.
Compounds:
- 1,2-Diacyl-sn-glycerol(20:5(5Z,8Z,11Z,14Z,17Z)/16:1(9Z)) (MNXM1091564; biggM:12dgr205n31619Z)
- Digalactosyl-diacylglycerol(20:5(5Z,8Z,11Z,14Z,17Z)/16:2(9Z,12Z)) (MNXM1092846; biggM:dgdg205n3162n4)
- 1,2-Diacyl-3-O-galactosyl-sn-glycerol(20:5(5Z,8Z,11Z,14Z,17Z)/16:1(9Z)) (MNXM1093378; biggM:mgdg205n31619Z)
- 1,2-Diacyl-3-O-galactosyl-sn-glycerol(20:5(5Z,8Z,11Z,14Z,17Z)/16:2(9Z,12Z)) (MNXM1093379; biggM:mgdg205n3162n4)

The same reaction in each source database:
- BiGG GGGT_EPA_HDDE_8_h (Galactolipid galactosyltransferase(20:5(5Z,8Z,11Z,14Z,17Z)/16:2(9Z,12Z))): 1,2-Diacyl-sn-glycerol(20:5(5Z,8Z,11Z,14Z,17Z)/16:1(9Z)) + Digalactosyl-diacylglycerol(20:5(5Z,8Z,11Z,14Z,17Z)/16:2(9Z,12Z)) = 1,2-Diacyl-3-O-galactosyl-sn-glycerol(20:5(5Z,8Z,11Z,14Z,17Z)/16:1(9Z)) + 1,2-Diacyl-3-O-galactosyl-sn-glycerol(20:5(5Z,8Z,11Z,14Z,17Z)/16:2(9Z,12Z))
